Possible Homo sapiens genes, matched automatically to the figure's text: MAVS, TBK1, TLR3, IRF3, TLR8, TLR7, IRF5, TLR9, MYD88, IRF7, CGAS, IFI16, IL1B, AIM2

Caption: Sensing of foreign nucleic acids. (A) TLR- and RLR-mediated sensing of foreign nucleic acids. Different types of cytoplasmic foreign RNA are recognized by RIG-I or MDA5 sensors followed by activation of MAVS and downstream TBK1-IRF signaling. In endosomes, RNA and CpG-DNA activate TLRs that result in one of the two signaling pathways involving TRIF or MYD88-IRAK. Activation of IRFs induces the expression of interferons and mRNA of pro-inflammatory factors. (B) Cytoplasmic and nuclear sensors of foreign DNA. Cytoplasmic DNA can be sensed by a number of sensors, including IFI16, cGAS, and AIM2. The first two factors activate the STING pathway that ultimately induces TBK1/IRF and interferon secretion. Upon recognition of cytoplasmic DNA, AIM2 induces caspase-1-dependent maturation of pro-IL-1β (pro-inflammatory response). A2B1 (hnRNPA2B1) and IFI16, among other factors, can participate in the sensing of foreign DNA in the nuclei of cells. IFI16 interferes with foreign nuclear DNA by epigenetic silencing, whereas A2B1 recognizes foreign DNA as well as activates and enhances innate antiviral responses. This picture was created in BioRender. Abbreviation: A2B1—hnRNPA2B1; m6a—methyl-6-adenine RNA; ER—endoplasmic reticulum.
Paper: Immunity and Viral Infections: Modulating Antiviral Response via CRISPR–Cas Systems. Sergey Brezgin, et al. Viruses. 2021 Jul;13(7):1373. PMC8310348, F1
Pathway figure: Immunity and Viral Infections: Modulating Antiviral Response via CRISPR–Cas Systems
